Relations of Homo sapiens DUSP15 in HumanCyc, through Pathway Commons
Pathway Commons derived these pairs by rule from the database's reactions. Any PMIDs belong to those reactions, and may not test the pair.

DUSP15 catalyses a step that precedes the step catalysed by GALNT1 [PMID 7592619, 8690719]; GALNT10; GALNT11; GALNT12; GALNT13; GALNT14; GALNT15; GALNT16; GALNT17; GALNT18; GALNT2; GALNT3; GALNT4; GALNT5; GALNT6; GALNT7; GALNT8; GALNT9; GALNTL6; OGT [PMID 2137449]; SELENOO [PMID 30270044]; TPST1 [PMID 9501187]; TPST2.